Regulon: rivRX regulon
Species: Streptococcus pyogenes str. Manfredo
Database: Abasy Atlas

Targets (4):
- SpyM51815, putative transglycosylase protein
- SpyM50536, putative RNA methyltransferase
- SpyM50091, hypothetical protein
- SpyM50613, hypothetical protein
